4-nitrophenyl acetate
Mesocricetus auratus, Comparative Toxicogenomics Database, MeSH C008642

Interactions in context:
- NAT2 protein results in increased acetylation of 4-nitrophenyl acetate (PMID 15209520)
